# MADCAM1
Organism: Homo sapiens

Complexes listed under this subunit:
1. MADCAM1 x2 [PDB; PDB:4hc1, PDB:4hbq, PDB:4hcr]